USP22: pathway-derived functional interactions
Reactome functional interaction network. Organism: Homo sapiens.

- USP22 is functionally linked, without direction, to [same complex] ATXN7, ATXN7L3, ENY2, KAT2A, SAP130, SGF29, SUPT20H, SUPT3H, SUPT7L, TADA1, TADA2B, TADA3, TAF10, TAF12, TAF5L, TAF6L, TAF9, TAF9B, TRRAP.